Organism: Homo sapiens
Source: GPCRdb, functional category of intercellular communication
Parent category: receptor

Members (1):
GPBAR1

Category: class a rhodopsin steroid bile acid